glutathione peroxidase (EC 1.11.1.9): catalytic mechanism

Glutathione peroxidase (GSHPx) is an enzyme that catalyses the reduction of hydroxyperoxides by glutathione. Its main function is to protect against the damaging effect of endogenously formed hydroxyperoxides.
Reference protein: Glutathione peroxidase 1, GPX1 (P00435) of Bos taurus (Bovine)
Reaction: 2 glutathionate(1-) (CHEBI:57925) + hydrogen peroxide (CHEBI:16240) => 2 water (CHEBI:15377) + glutathione disulfide(2-) (CHEBI:58297)

Catalytic residues:
- Sec52 (Ala45 in PDB 1gp1 chain A, CATH 3.40.30.10), SE7: covalent catalysis, proton shuttle (general acid/base)
- Trp165 (Trp158 in PDB 1gp1 chain A, CATH 3.40.30.10): proton shuttle (general acid/base)
- Gln87 (Gln80 in PDB 1gp1 chain A, CATH 3.40.30.10): electrostatic stabiliser

Mechanism proposal 1 (rating 3 of 3): Reaction is initiated by the nucleophilic attack of selenocysteine on the hydroperoxide. On collision with a hydroperoxide, the active-site selenium is readily oxidised to a selenenic acid derivative, which thereafter must be reduced to terminate the catalytic cycle.
Step 1. 
References: The refined structure of the selenoenzyme glutathione peroxidase at 0.2-nm resolution. (PMID:6852035); An investigation of antioxidant status, DNA repair capacity and mutation as a function of age in humans. (PMID:7565867); The catalytic site of glutathione peroxidases. (PMID:18500926); A mechanistic mathematical model for the catalytic action of glutathione peroxidase. (PMID:24456207); Selenocysteine oxidation in glutathione peroxidase catalysis: an MS-supported quantum mechanics study. (PMID:26163004)
